Reaction: (E)-alk-1-en-1-SO-peroxol = (Z)-alkanethial oxide
Not balanced or not checked.
Compounds:
- (E)-alk-1-en-1-SO-peroxol (MNXM1561012; chebi:183056), C2H3OS*, charge 0, SMILES [*]/C=C/SO
- (Z)-alkanethial oxide (MNXM1561013; chebi:183059), C2H3OS*, charge 0, SMILES [*]C/C=[S+]\[O-]

The same reaction in each source database:
- Rhea: (E)-alk-1-en-1-SO-peroxol = (Z)-alkanethial oxide

Names: lachrymatory-factor synthase
EC numbers: 5.3.99.12 (lachrymatory-factor synthase)
Source identifiers: Rhea 69336
MetaNetX MNXR201247
